A compound

Properties
  Formula: C16H16O2
  Exact mass: 240.115
  Mol weight: 240.297

Classification
  Pesticides > Obsolete pesticides > Herbicides > Others

Name of this compound: Methoxyphenone
KEGG compound C19124
Also called: 4-Methoxy-3,3'-dimethylbenzophenone

Cross-references
  CAS: 41295-28-7
  PubChem: 124489796
  ChEBI: 82245
